axonogenesis enabled by phox2bb (D.rerio)
Organism: Danio rerio
Type: Gene Ontology causal activity model
Gene products: phox2bb

Activities:
1. activity of phox2bb [PMID 34048688]
   is causally upstream of or within axonogenesis [PMID 34048688]